Organism: Homo sapiens
Modification: phosphorylation

Substrates and sites (the sources may list a subunit or partner of the modifying enzyme):
BAD: Ser75 [HPRD, KEA, PhosphoSite, REACH, RLIMS-P, SIGNOR, Sparser, phosphoELM; PMID 16403219, 10521512, 10837486, 10880354, 12897128, 15037618, 15226424, 15972258, 9381178, 21099329, 26643319]; Ser99 [HPRD, KEA, PhosphoSite, SIGNOR, phosphoELM; PMID 18669648, 19664994, 9381178, 9651683, 11020382, 11577096, 15037618, 16044149, 16403219]; Ser118 [HPRD, KEA, PhosphoSite, RLIMS-P, SIGNOR, Sparser, phosphoELM; PMID 10837486, 10949026, 18669648, 18707149, 20166139, 16403219, 25491234]
CXCR4: Ser339 [REACH, SIGNOR; PMID 26075720]
IRS1: Ser1101 [PhosphoSite, REACH; PMID 32576196]
MYC: Ser293 [PhosphoSite]
PSMD2: Ser361 [PhosphoSite, SIGNOR; PMID 31843888]
STAT5B: Ser731 [PhosphoSite]

Enzyme: PIM3
Protein name: Serine/threonine-protein kinase pim-3